One subsystem of yeast-GEM, a genome-scale metabolic model of Saccharomyces cerevisiae S288C, version 9.1.1: 49 reactions.

1. 1D-myo-inositol 1,3,4,5,6-pentakisphosphate diffusion
   myo-inositol 1,3,4,5,6-pentakisphosphate [cytoplasm] <=> myo-inositol 1,3,4,5,6-pentakisphosphate [nucleus]
   MetaNetX MNXR125284

2. 2-oxoglutarate transport
   2-oxoglutarate [cytoplasm] <=> 2-oxoglutarate [nucleus]
   MetaNetX MNXR95663

3. acetate transport
   acetate [cytoplasm] <=> acetate [nucleus]
   MetaNetX MNXR95431

4. acetyl-CoA transport
   acetyl-CoA [cytoplasm] <=> acetyl-CoA [nucleus]
   MetaNetX MNXR95223

5. ADP transport
   ADP [cytoplasm] <=> ADP [nucleus]
   MetaNetX MNXR95484

6. AMP transport
   AMP [nucleus] <=> AMP [cytoplasm]
   MetaNetX MNXR95830

7. ATP diffusion
   ATP [cytoplasm] <=> ATP [nucleus]
   MetaNetX MNXR96140

8. bicarbonate transport
   bicarbonate [cytoplasm] <=> bicarbonate [nucleus]
   MetaNetX MNXR100484

9. CDP transport
   CDP [cytoplasm] <=> CDP [nucleus]
   MetaNetX MNXR96562

10. CO2 transport
   CO2 [nucleus] <=> CO2 [cytoplasm]
   MetaNetX MNXR96810

11. coenzyme A transport
   CoA [cytoplasm] <=> CoA [nucleus]
   MetaNetX MNXR96815

12. dADP transport
   dADP [cytoplasm] <=> dADP [nucleus]
   MetaNetX MNXR97082

13. dCDP transport
   dCDP [cytoplasm] <=> dCDP [nucleus]
   MetaNetX MNXR97182

14. deamino-NAD+ diffusion
   deamido-NAD(+) [cytoplasm] <=> deamido-NAD(+) [nucleus]
   MetaNetX MNXR97625

15. dGDP transport
   dGDP [cytoplasm] <=> dGDP [nucleus]
   MetaNetX MNXR97314

16. dUDP diffusion
   dUDP [cytoplasm] <=> dUDP [nucleus]
   MetaNetX MNXR97812

17. dUMP transport
   dUMP [cytoplasm] <=> dUMP [nucleus]
   MetaNetX MNXR97813

18. GDP transport
   GDP [cytoplasm] <=> GDP [nucleus]
   MetaNetX MNXR100096

19. H+ diffusion
   H+ [cytoplasm] <=> H+ [nucleus]
   MetaNetX MNXR100765

20. hydrogen peroxide transport
   hydrogen peroxide [cytoplasm] <=> hydrogen peroxide [nucleus]
   MetaNetX MNXR98640

21. inositol hexakisphosphate transport
   myo-inositol hexakisphosphate [cytoplasm] <=> myo-inositol hexakisphosphate [nucleus]
   MetaNetX MNXR101585

22. L-glutamate transport
   L-glutamate [cytoplasm] <=> L-glutamate [nucleus]
   MetaNetX MNXR100301

23. L-glutamine transport
   L-glutamine [cytoplasm] <=> L-glutamine [nucleus]
   MetaNetX MNXR100259

24. nicotinamide diffusion
   nicotinamide [cytoplasm] <=> nicotinamide [nucleus]
   MetaNetX MNXR101918

25. NMN transport
   NMN [cytoplasm] <=> NMN [nucleus]
   MetaNetX MNXR101972

26. UMP transport
   UMP [cytoplasm] <=> UMP [nucleus]
   MetaNetX MNXR105127

27. water diffusion
   H2O [cytoplasm] <=> H2O [nucleus]
   MetaNetX MNXR98641

28. 1-phosphatidyl-1D-myo-inositol 4,5-bisphosphate (1-16:0, 2-16:1) transport, nucleus-cytoplasm
   1-phosphatidyl-1D-myo-inositol 4,5-bisphosphate (1-16:0, 2-16:1) [nucleus] <=> 1-phosphatidyl-1D-myo-inositol 4,5-bisphosphate (1-16:0, 2-16:1) [cytoplasm]

29. 1-phosphatidyl-1D-myo-inositol 4,5-bisphosphate (1-16:1, 2-16:1) transport, nucleus-cytoplasm
   1-phosphatidyl-1D-myo-inositol 4,5-bisphosphate (1-16:1, 2-16:1) [nucleus] <=> 1-phosphatidyl-1D-myo-inositol 4,5-bisphosphate (1-16:1, 2-16:1) [cytoplasm]

30. 1-phosphatidyl-1D-myo-inositol 4,5-bisphosphate (1-18:0, 2-16:1) transport, nucleus-cytoplasm
   1-phosphatidyl-1D-myo-inositol 4,5-bisphosphate (1-18:0, 2-16:1) [nucleus] <=> 1-phosphatidyl-1D-myo-inositol 4,5-bisphosphate (1-18:0, 2-16:1) [cytoplasm]

31. 1-phosphatidyl-1D-myo-inositol 4,5-bisphosphate (1-18:1, 2-16:1) transport, nucleus-cytoplasm
   1-phosphatidyl-1D-myo-inositol 4,5-bisphosphate (1-18:1, 2-16:1) [nucleus] <=> 1-phosphatidyl-1D-myo-inositol 4,5-bisphosphate (1-18:1, 2-16:1) [cytoplasm]

32. 1-phosphatidyl-1D-myo-inositol 4,5-bisphosphate (1-16:0, 2-18:1) transport, nucleus-cytoplasm
   1-phosphatidyl-1D-myo-inositol 4,5-bisphosphate (1-16:0, 2-18:1) [nucleus] <=> 1-phosphatidyl-1D-myo-inositol 4,5-bisphosphate (1-16:0, 2-18:1) [cytoplasm]

33. 1-phosphatidyl-1D-myo-inositol 4,5-bisphosphate (1-16:1, 2-18:1) transport, nucleus-cytoplasm
   1-phosphatidyl-1D-myo-inositol 4,5-bisphosphate (1-16:1, 2-18:1) [nucleus] <=> 1-phosphatidyl-1D-myo-inositol 4,5-bisphosphate (1-16:1, 2-18:1) [cytoplasm]

34. 1-phosphatidyl-1D-myo-inositol 4,5-bisphosphate (1-18:0, 2-18:1) transport, nucleus-cytoplasm
   1-phosphatidyl-1D-myo-inositol 4,5-bisphosphate (1-18:0, 2-18:1) [nucleus] <=> 1-phosphatidyl-1D-myo-inositol 4,5-bisphosphate (1-18:0, 2-18:1) [cytoplasm]

35. 1-phosphatidyl-1D-myo-inositol 4,5-bisphosphate (1-18:1, 2-18:1) transport, nucleus-cytoplasm
   1-phosphatidyl-1D-myo-inositol 4,5-bisphosphate (1-18:1, 2-18:1) [nucleus] <=> 1-phosphatidyl-1D-myo-inositol 4,5-bisphosphate (1-18:1, 2-18:1) [cytoplasm]

36. diglyceride (1-16:0, 2-16:1) transport, nucleus-cytoplasm
   diglyceride (1-16:0, 2-16:1) [nucleus] <=> diglyceride (1-16:0, 2-16:1) [cytoplasm]

37. diglyceride (1-16:1, 2-16:1) transport, nucleus-cytoplasm
   diglyceride (1-16:1, 2-16:1) [nucleus] <=> diglyceride (1-16:1, 2-16:1) [cytoplasm]

38. diglyceride (1-18:0, 2-16:1) transport, nucleus-cytoplasm
   diglyceride (1-18:0, 2-16:1) [nucleus] <=> diglyceride (1-18:0, 2-16:1) [cytoplasm]

39. diglyceride (1-18:1, 2-16:1) transport, nucleus-cytoplasm
   diglyceride (1-18:1, 2-16:1) [nucleus] <=> diglyceride (1-18:1, 2-16:1) [cytoplasm]

40. diglyceride (1-16:0, 2-18:1) transport, nucleus-cytoplasm
   diglyceride (1-16:0, 2-18:1) [nucleus] <=> diglyceride (1-16:0, 2-18:1) [cytoplasm]

41. diglyceride (1-16:1, 2-18:1) transport, nucleus-cytoplasm
   diglyceride (1-16:1, 2-18:1) [nucleus] <=> diglyceride (1-16:1, 2-18:1) [cytoplasm]

42. diglyceride (1-18:0, 2-18:1) transport, nucleus-cytoplasm
   diglyceride (1-18:0, 2-18:1) [nucleus] <=> diglyceride (1-18:0, 2-18:1) [cytoplasm]

43. diglyceride (1-18:1, 2-18:1) transport, nucleus-cytoplasm
   diglyceride (1-18:1, 2-18:1) [nucleus] <=> diglyceride (1-18:1, 2-18:1) [cytoplasm]

44. ADP-ribose transport
   ADP-ribose [cytoplasm] <=> ADP-ribose [nucleus]
   MetaNetX MNXR95481
   Note: added after Gapfilling (PR #185); unknown transporter

45. UDP transport
   UDP [cytoplasm] <=> UDP [nucleus]
   MetaNetX MNXR105076
   Note: added after Gapfilling (PR #185); unknown transporter

46. TRX1 disulphide transport
   TRX1 disulphide [cytoplasm] <=> TRX1 disulphide [nucleus]
   MetaNetX MNXR104921
   Note: added after Gapfilling (PR #185); seed:rxn13406; unknown transporter

47. (R)-acetoin transport
   (R)-acetoin [cytoplasm] + H+ [cytoplasm] <=> H+ [nucleus] + (R)-acetoin [nucleus]
   MetaNetX MNXR95426
   Note: added after Gapfilling (PR #185); unknown transporter

48. S-adenosyl-L-methionine transport
   S-adenosyl-L-methionine [cytoplasm] <=> S-adenosyl-L-methionine [nucleus]
   MetaNetX MNXR95809
   Note: added after Gapfilling (PR #185); seed:rxn09784;unknown transporter

49. polyphosphate transport, c-n
   H+ [cytoplasm] + polyphosphate [cytoplasm] <=> H+ [nucleus] + polyphosphate [nucleus]
   Note: Volatile esters and polyphosphate curation (PR #337)

Subsystem: Transport [c, n]